Ortholog: uncharacterized protein
KEGG ortholog K09987
